MIBiG BGC0001909: strobilurin A

Organism: Strobilurus tenacellus (NCBI taxon 41251)
Biosynthetic class: PKS
Locus: KY070339.1. Evidence linking the locus to the compound: Heterologous expression
Annotation: completeness unknown, quality questionable.

Compounds
strobilurin A: SMILES C/C(=C/C=C/C1=CC=CC=C1)/C(=C\OC)/C(=O)OC; database ids npatlas:NPA021114

Genes, in cluster order
ATV82107.1 (159 aa, + strand): PLAC8 domain protein
ATV82108.1 (834 aa, - strand): putative zinc finger protein
stl2 (QJC21053.1; 344 aa, + strand): putative short chain dehydrogenase. predicted role: biosynthetic, additional; domains ADH_N, ADH_zinc_N
stl1 (ATV82109.1; 504 aa, - strand): hypothetical protein
stpks1 (ATV82110.1; 2824 aa, - strand): PKS. predicted role: biosynthetic; domain order PKS_KS(Iterative-KS) - PKS_AT - PKS_DH2 - PKS_KR - Thioesterase - cMT
str1 (ATV82111.1; 207 aa, - strand): hypothetical protein
str2 (ATV82112.1; 275 aa, + strand): S-adomet dependent methyltransferase 1
str3 (ATV82113.1; 277 aa, - strand): S-adomet dependent methyltransferase 2
str4 (ATV82114.1; 615 aa, + strand): GMC oxidoreductase/oxidase/dehydrogenase
str5 (ATV82115.1; 278 aa, + strand): hydrolase 1. predicted role: biosynthetic, additional
str6 (ATV82116.1; 304 aa, + strand): hydrolase 2
str7 (ATV82117.1; 336 aa, - strand): aldoketoreductase. predicted role: biosynthetic, additional
str8 (ATV82118.1; 422 aa, - strand): clavaminate synthase. predicted role: biosynthetic, additional; domain order TauD
str9 (ATV82119.1; 463 aa, - strand): hydroxylase. predicted role: other
str10 (QJD55556.1; 627 aa, - strand): acetyl-CoA ligase. predicted role: biosynthetic, additional; domain order AMP-binding
str11 (ATV82120.1; 727 aa, + strand): PAL1
ATV82121.1 (510 aa, - strand): anthranilate synthase
ATV82122.1 (606 aa, - strand): copper radical oxidase
ATV82123.2 (713 aa, + strand): DNA mismatch protein

References: PMID 30258052